Ribose-phosphate pyrophosphokinase (gene LOC504248, UniProt A6QQ58, BMDBP00478)

Organism: Bos taurus
Type: enzyme
General function: Nucleotide transport and metabolism

Associated metabolites
Magnesium; D-Ribose 5-phosphate